MNXR153247: beta-1,3-galactosyl-O-glycosyl-glycoprotein beta-1,6-N-acetylglucosaminyltransferase

Reaction: UDP + H(+) + core 2 = UDP-N-acetyl-alpha-D-glucosamine + core 1
Mass and charge balanced.
Compounds:
- UDP (MNXM1102128; chebi:58223), C9H11N2O12P2, charge -3, SMILES O=C1C=CN([C@@H]2O[C@H](COP(=O)([O-])OP(=O)([O-])[O-])[C@@H](O)[C@H]2O)C(=O)N1
- H(+) (MNXM1; mnx:PROTON), H, charge 1, SMILES [H+]
- core 2 (MNXM739583; metacycM:Core2), C25H40N3O17*3, charge 0, SMILES [*]N[C@H](C([*])=O)C([*])O[C@H]1O[C@H](CO[C@@H]2O[C@H](CO)[C@@H](O)[C@H](O)[C@H]2NC(C)=O)[C@H](O)[C@H](O[C@@H]2O[C@H](CO)[C@H](O)[C@H](O)[C@H]2O)[C@H]1NC(C)=O
- UDP-N-acetyl-alpha-D-glucosamine (MNXM1104529; chebi:57705), C17H25N3O17P2, charge -2, SMILES CC(=O)N[C@H]1[C@@H](OP(=O)([O-])OP(=O)([O-])OC[C@H]2O[C@@H](N3C=CC(=O)NC3=O)[C@H](O)[C@@H]2O)O[C@H](CO)[C@@H](O)[C@@H]1O
- core 1 (MNXM730672; metacycM:Core1), C17H27N2O12*3, charge 0, SMILES [*]N[C@H](C([*])=O)C([*])O[C@H]1O[C@H](CO)[C@H](O)[C@H](O[C@@H]2O[C@H](CO)[C@H](O)[C@H](O)[C@H]2O)[C@H]1NC(C)=O
EC numbers: 2.4.1.102 (beta-1,3-galactosyl-O-glycosyl-glycoprotein beta-1,6-N-acetylglucosaminyltransferase)

The same reaction in each source database:
- MetaCyc 2.4.1.102-RXN: UDP-N-acetyl-alpha-D-glucosamine + core 1 => core 2 + H+ + UDP
